MLYCD, malonyl-CoA decarboxylase (Homo sapiens)

Lipid-related gene in the LIPID MAPS Proteome Database (LMP000630). Gene ID 23417. UniProt O95822.

Synonyms: MCD
Alternate names: malonyl-CoA decarboxylase, mitochondrial; malonyl coenzyme A decarboxylase
Map Location: 16q24
EC Number: 4.1.1.9
Summary: The product of this gene catalyzes the breakdown of malonyl-CoA to acetyl-CoA and carbon dioxide. Malonyl-CoA is an intermediate in fatty acid biosynthesis, and also inhibits the transport of fatty acyl CoAs into mitochondria. Consequently, the encoded protein acts to increase the rate of fatty acid oxidation. It is found in mitochondria, peroxisomes, and the cytoplasm. Mutations in this gene result in malonyl-CoA decarboyxlase deficiency. [provided by RefSeq, Jul 2008]
Biophysicochemical Properties: Kinetic parameters: KM=0.36 mM for malonyl-CoA (Malonyl-CoA decarboxylase mitochondrial form), PubMed:15003260 {ECO
Catalytic Activity: Malonyl-CoA = acetyl-CoA + CO(2). {ECO
Disease: Malonyl-CoA decarboxylase deficiency (MLYCD deficiency) [MIM
Enzyme Regulation: Malonyl-CoA decarboxylase activity does not require any cofactors or divalent metal ions. Formation of interchain disulfide bonds leads to positive cooperativity between active sites and increases the affinity for malonyl-CoA and the catalytic efficiency (in vitro). {ECO
Function: Catalyzes the conversion of malonyl-CoA to acetyl-CoA. In the fatty acid biosynthesis MCD selectively removes malonyl-CoA and thus assures that methyl-malonyl-CoA is the only chain elongating substrate for fatty acid synthase and that fatty acids with multiple methyl side chains are produced. In peroxisomes it may be involved in degrading intraperoxisomal malonyl-CoA, which is generated by the peroxisomal beta-oxidation of odd chain-length dicarboxylic fatty acids. Plays a role in the metabolic balance between glucose and lipid oxidation in muscle independent of alterations in insulin signaling. May play a role in controlling the extent of ischemic injury by promoting glucose oxidation. {ECO
Pathway: Metabolic intermediate biosynthesis; acetyl-CoA biosynthesis; acetyl-CoA from malonyl-CoA
Ptm: Acetylation at Lys-472 activates malonyl-CoA decarboxylase activity. Deacetylation at Lys-472 by SIRT4 represses activity, leading to promote lipogenesis (By similarity).
Ptm: Interchain disulfide bonds may form in peroxisomes (Potential). Interchain disulfide bonds are not expected to form in the reducing environment of the cytoplasm and mitochondria.
Subcellular Location: Cytoplasm . Mitochondrion matrix . Peroxisome {ECO
Subunit: Homotetramer. Dimer of dimers. The two subunits within a dimer display conformational differences suggesting that at any given moment, only one of the two subunits is competent for malonyl-CoA binding and catalytic activity. Under oxidizing conditions, can form disulfide-linked homotetramers (in vitro). Associates with the peroxisomal targeting signal receptor PEX5.
Tissue Specificity: Expressed in fibroblasts and hepatoblastoma cells (at protein level). Expressed strongly in heart, liver, skeletal muscle, kidney and pancreas. Expressed in myotubes. Expressed weakly in brain, placenta, spleen, thymus, testis, ovary and small intestine. {ECO
KEGG pathways: AMPK signaling pathway; Metabolic pathways; Peroxisome
GO function: malonyl-CoA decarboxylase activity (IDA); receptor binding (IPI)
GO process: acetyl-CoA biosynthetic process (IDA); cellular lipid metabolic process (TAS); fatty acid biosynthetic process (IDA); malonyl-CoA catabolic process (IDA); positive regulation of fatty acid oxidation (IMP); regulation of glucose metabolic process (IMP); response to ischemia (ISS); small molecule metabolic process (TAS)
GO component: cytoplasm (IDA); mitochondrial matrix (ISS); mitochondrion (IDA); peroxisomal matrix (ISS); peroxisome (IDA)
Domains: Malonyl-CoA decarboxylase